avobenzone
Sus scrofa, Comparative Toxicogenomics Database, MeSH C049935

Effects on cell and tissue processes:
- avobenzone affects peptidyl-tyrosine phosphorylation, in Semen, Spermatozoa (PMID 38378073)
- avobenzone affects protein arginine kinase activity, in Semen, Spermatozoa (PMID 38378073)
- avobenzone results in decreased sperm capacitation, in Semen, Spermatozoa (PMID 38378073)
- avobenzone results in decreased sperm motility, in Semen, Spermatozoa (PMID 38378073)
